Organism: Saccharomyces cerevisiae S288C
Source: YHTP2008, clusters from affinity purification and mass spectrometry

Subunits:
1. RRN6
2. SLM5
3. SPS22

Related known complex: Core factor (CF) complex

Complex: High-throughput cluster 157